Pathway figure: H. pylori cag-T4SS-dependent, NFKB-driven innate immune response in gastric epithelial cells
Paper: TIFA Signaling in Gastric Epithelial Cells Initiates the cag Type 4 Secretion System-Dependent Innate Immune Response to Helicobacter pylori Infection. Alevtina Gall, et al. mBio. 2017 Jul-Aug;8(4):e01168-17. PMC5559637, FIG 5
Possible Homo sapiens genes, matched automatically to the figure's text: ALPK1, TIFA, NOD1, TRAF6

Caption: Model of H. pylori cag-T4SS-dependent, NF-κB-driven innate immune response in gastric epithelial cells. A schematic representation of H. pylori factors that are delivered through the cag-T4SS into gastric epithelial cells to initiate the NF-κB-mediated inflammatory response is shown. The response is initiated by cytosolic delivery of HBP that activates TIFA, which may be phosphorylated at the Thr9 residue by kinase ALPK1 (). Phosphorylated TIFA forms oligomers that act as a scaffold to recruit and activate TRAF6, which in turn activates transcription factor NF-κB, which translocates into the nucleus and upregulates a suite of proinflammatory genes, including the IL-8 gene. Following TIFA activation, peptidoglycan (PG) delivered through the cag-T4SS activates NOD1, which ultimately amplifies NF-κB activation. Finally, CagA associates with host TAK1 and enhances its polyubiquitination, which is mediated by the E3 ligase activity of TRAF6. Polyubiquitinated TAK1 then activates NF-κB, further amplifying the proinflammatory cascade (, ). The HBP that is delivered through the cag-T4SS to activate TIFA is generated through the ADP-heptose biosynthesis pathway in the bacterial cytosol. Four H. pylori enzymes are involved in converting sedoheptulose-7-P into ADP-l,d-heptose. Two of these enzymes (marked with an asterisk), GmhA and HldE, appear to be essential in the G27 H. pylori strain. ADP-l,d-heptose and ADP-d,d-heptose are incorporated into the highly conserved core structure of H. pylori LPS, which consists of a hexa-saccharide (glucose—galactose-d,d-heptose [Hep III]—l,d-heptose [Hep II]—l,d-heptose [Hep I]—KDO). The variable O-antigen is directly attached to the Hep III molecule (). The LPS molecule is assembled in the bacterial cytosol, transported across the periplasm, and flipped across the outer bacterial membrane.
